Organism: Chromobacterium violaceum (strain ATCC 12472 / DSM 30191 / JCM 1249 / CCUG 213 / NBRC 12614 / NCIMB 9131 / NCTC 9757 / MK)

Sub-pathway: dimethylallyl diphosphate from (2E)-4-hydroxy-3-methylbutenyl diphosphate
Step 1 of 1: 4-hydroxy-3-methylbut-2-enyl diphosphate reductase, gene ispH (CV_3567), UniProt Q7NS59, EC 1.17.7.4
  isopentenyl diphosphate + 2 oxidized [2Fe-2S]-[ferredoxin] + H2O = (2E)-4-hydroxy-3-methylbut-2-enyl diphosphate + 2 reduced [2Fe-2S]-[ferredoxin] + 2 H(+) [RHEA:24488]
  dimethylallyl diphosphate + 2 oxidized [2Fe-2S]-[ferredoxin] + H2O = (2E)-4-hydroxy-3-methylbut-2-enyl diphosphate + 2 reduced [2Fe-2S]-[ferredoxin] + 2 H(+) [RHEA:24825]
  Cofactors: [4Fe-4S] cluster
  Function: Catalyzes the conversion of 1-hydroxy-2-methyl-2-(E)-butenyl 4-diphosphate (HMBPP) into a mixture of isopentenyl diphosphate (IPP) and dimethylallyl diphosphate (DMAPP). Acts in the terminal step of the DOXP/MEP pathway for isoprenoid precursor biosynthesis.
  Evidence for the pathway: by sequence model

Pathway: dimethylallyl diphosphate biosynthesis (isoprenoid biosynthesis) in Chromobacterium violaceum (strain ATCC 12472 / DSM 30191 / JCM 1249 / CCUG 213 / NBRC 12614 / NCIMB 9131 / NCTC 9757 / MK).
